Organism: Rattus norvegicus
Source: CORUM 5.0

Subunits:
1. Gabra2
2. Gabrb1
3. Gabrg1
4. Gabrq

Complex: GABA-A receptor (Gabra2, Gabrb1, Gabrg1, Gabrq)